1-tetradecanoyl-sn-glycero-3-phosphoethanolamine + (9Z)-octadecenoyl-CoA = 1-tetradecanoyl-2-(9Z-octadecenoyl)-sn-glycero-3-phosphoethanolamine + CoA
Rhea reaction RHEA:44308

Left side:
- 1-tetradecanoyl-sn-glycero-3-phosphoethanolamine [1-myristoyl-sn-glycero-3-phosphoethanolamine zwitterion]: CHEBI:84299; formula C19H40NO7P, charge 0; SMILES CCCCCCCCCCCCCC(=O)OC[C@@H](O)COP(=O)([O-])OCC[NH3+]
- (9Z)-octadecenoyl-CoA [oleoyl-CoA(4−)]: CHEBI:57387; formula C39H64N7O17P3S, charge -4; SMILES CCCCCCCC/C=C\CCCCCCCC(=O)SCCNC(=O)CCNC(=O)[C@H](O)C(C)(C)COP(=O)([O-])OP(=O)([O-])OC[C@H]1O[C@@H](n2cnc3c(N)ncnc32)[C@H](O)[C@@H]1OP(=O)([O-])[O-]
Right side:
- 1-tetradecanoyl-2-(9Z-octadecenoyl)-sn-glycero-3-phosphoethanolamine [1-myristoyl-2-oleoyl-sn-glycero-3-phosphoethanolamine zwitterion]: CHEBI:84300; formula C37H72NO8P, charge 0; SMILES CCCCCCCC/C=C\CCCCCCCC(=O)O[C@H](COC(=O)CCCCCCCCCCCCC)COP(=O)([O-])OCC[NH3+]
- CoA [coenzyme A(4−)]: CHEBI:57287; formula C21H32N7O16P3S, charge -4; SMILES CC(C)(COP(=O)([O-])OP(=O)([O-])OC[C@H]1O[C@@H](n2cnc3c(N)ncnc32)[C@H](O)[C@@H]1OP(=O)([O-])[O-])[C@@H](O)C(=O)NCCC(=O)NCCS
Reaction SMILES (left to right): CCCCCCCCCCCCCC(=O)OC[C@@H](O)COP(=O)([O-])OCC[NH3+].CCCCCCCC/C=C\CCCCCCCC(=O)SCCNC(=O)CCNC(=O)[C@H](O)C(C)(C)COP(=O)([O-])OP(=O)([O-])OC[C@H]1O[C@@H](N2C=NC3=C2N=CN=C3N)[C@H](O)[C@@H]1OP(=O)([O-])[O-]>>CCCCCCCC/C=C\CCCCCCCC(=O)O[C@H](COC(=O)CCCCCCCCCCCCC)COP(=O)([O-])OCC[NH3+].CC(C)(COP(=O)([O-])OP(=O)([O-])OC[C@H]1O[C@@H](N2C=NC3=C2N=CN=C3N)[C@H](O)[C@@H]1OP(=O)([O-])[O-])[C@@H](O)C(=O)NCCC(=O)NCCS
Status: approved, chemically balanced.

Enzymes curated in Swiss-Prot (1 proteins, 1 organisms):
- Saccharomyces cerevisiae (strain ATCC 204508 / S288c) (Baker's yeast): ALE1, Lysophospholipid acyltransferase (Q08548; physiological direction left-to-right; experimental; PMID:17726007)

Literature: PMID:17726007
